NUMA1 VARIANT PROTEIN: pathway-derived functional interactions
Reactome functional interaction network. Organism: Homo sapiens.

NUMA1 VARIANT PROTEIN acts on [activation] MAPK8.
NUMA1 VARIANT PROTEIN is acted on by [activation] RAN.
NUMA1 VARIANT PROTEIN is functionally linked, without direction, to [same complex, shared input] KIF15.
NUMA1 VARIANT PROTEIN is functionally linked, without direction, to [same complex] KPNA2, KPNB1.